CellML model, repository biosimulations/biosimulations-physiome: Guyton Model: muscle_autoregulatory_local_blood_flow_control

Publication: PMID 4334846

This CellML model has been validated. Due to the differences between procedural code (in this case C-code) and declarative languages (CellML), some aspects of the original model were not able to be encapsulated by the CellML model (such as the damping of variables). This may effect the transient behaviour of the model, however the steady-state behaviour would remain the same. The equations in this file and the steady-state output from the model conform to the results from the MODSIM program.
Arthur Guyton (1919-2003) was an American physiologist who became famous for his 1950s experiments in which he studied the physiology of cardiac output and its relationship with the peripheral circulation. The results of these experiments challenged the conventional wisdom that it was the heart itself that controlled cardiac output. Instead Guyton demonstrated that it was the need of the body tissues for oxygen which was the real regulator of cardiac output. The "Guyton Curves" describe the relationship between right atrial pressures and cardiac output, and they form a foundation for understanding the physiology of circulation.
The Guyton model of fluid, electrolyte, and circulatory regulation is an extensive mathematical model of human circulatory physiology, capable of simulating a variety of experimental conditions, and contains a number of linked subsystems relating to circulation and its neuroendocrine control.
This is a CellML translation of the Guyton model of the regulation of the circulatory system. The complete model consists of separate modules each of which characterise a separate physiological subsystems. The Circulation Dynamics is the primary system, to which other modules/blocks are connected. The other modules characterise the dynamics of the kidney, electrolytes and cell water, thirst and drinking, hormone regulation, autonomic regulation, cardiovascular system etc, and these feedback on the central circulation model. The CellML code in these modules is based on the C code from the programme C-MODSIM created by Dr Jean-Pierre Montani.
The circulatory system is divided into three separate parts for blood flow control:(1) the kidneys which are presented in an entirely separate CellML model; (2) non-muscle local blood flow control; and (3) muscle local blood flow control. This particular CellML model describes muscle autoregulatory local blood flow control. Autoregulation in the muscles is similar to that in the non-muscle tissues except that only two parallel autoregulatory circuits are given. One of these is an extremely short-term autoregulatory circuit that allows rapid adjustment of muscle blood flow to muscle metabolism during muscle activity, and the other is a very long-term autoregulatory circuit.
There are several publications referring to the Guyton model. One of these papers is cited below:
Circulation: Overall Regulation, A.C. Guyton, T.G. Coleman, and H.J. Granger, 1972, Annual Review of Physiology , 34, 13-44. PubMed ID: 4334846

Component muscle_autoregulatory_local_blood_flow_control
  values: PMO = 38.0666 mmHg
Component M_autoregulatory_driving_force
  PDO = PMO - 38
Component M_ST_sensitivity_control
  POE = PDO * POM + 1
Component M_ST_time_delay_and_limit
  values: AMM1T = 1.00269
  d(AMM1T)/dtime = (POE * 1 - AMM1T) / A4K
  AMM1 = {AMM4 if AMM1T < AMM4; otherwise AMM1T}
Component M_LT_sensitivity_control
  POF = POM2 * PDO + 1
Component M_LT_time_delay
  values: AMM2 = 1.09071
  d(AMM2)/dtime = (POF * 1 - AMM2) / A4K2
Component global_M_blood_flow_autoregulation_output
  AMM = AMM1 * AMM2
Component parameter_values
  values: POM = 0.04, A4K = 0.1 minute, AMM4 = 0.005, POM2 = 2, A4K2 = 40000 minute